AMG 009
Mus musculus, Comparative Toxicogenomics Database, MeSH C570879

AMG 009 results in decreased expression of protein:
- Alb (PMID 33022361)

Effects on cell and tissue processes:
- AMG 009 affects ATP metabolic process, in Hepatocytes, Spheroids, Cellular (PMID 33022361)
- [AMG 009 affects ATP metabolic process] which results in decreased abundance of Adenosine Triphosphate, in Hepatocytes, Spheroids, Cellular (PMID 33022361)
